An enzyme class
Reactions measured:
- Malonyl-CoA + alpha-Linolenoyl-CoA <-> Coenzyme A + CO2 + (11Z,14Z,17Z)-3-Oxoicosatrienoyl-CoA
- Malonyl-CoA + Octanoyl-CoA <-> Coenzyme A + CO2 + 3-Oxodecanoyl-CoA
- Malonyl-CoA + Decanoyl-CoA <-> Coenzyme A + CO2 + 3-Oxododecanoyl-CoA
- Malonyl-CoA + Lauroyl-CoA <-> Coenzyme A + CO2 + 3-Oxotetradecanoyl-CoA
- Malonyl-CoA + Myristoyl-CoA <-> Coenzyme A + CO2 + 3-Oxopalmitoyl-CoA
- Palmitoyl-CoA + Malonyl-CoA <-> Coenzyme A + CO2 + 3-Oxooctadecanoyl-CoA

EC 2.3.1.199, very-long-chain 3-oxoacyl-CoA synthase (SABIO-RK enzyme)
Class: Transferases > Acyltransferases > Acyltransferases